MNXR178071: Beta-ketoacyl-acyl-carrier-protein synthase II

Reaction: O-(S-3-oxo-(11Z)-octadecenoylpantetheine-4'-phosphoryl)-L-serine residue (MNXM10097) + CO2 (MNXM13) + (Z)-3-oxooctadec-13-enoyl-ACP (MNXM174244) + ACP (MNXM740696) = (Z)-hexadec-11-enoyl-ACP (MNXM174258) + O-(S-9Z-hexadecenoylpantetheine-4'-phosphoryl)-L-serine residue (MNXM5881) + Malonyl-acyl-carrierprotein- (MNXM731940)
Not balanced or not checked.
Compounds:
- O-(S-3-oxo-(11Z)-octadecenoylpantetheine-4'-phosphoryl)-L-serine residue (MNXM10097; chebi:138538), C32H55N3O10PS*2, charge -1, SMILES [*]N[C@@H](COP(=O)([O-])OCC(C)(C)[C@@H](O)C(=O)NCCC(=O)NCCSC(=O)CC(=O)CCCCCCC/C=C\CCCCCC)C([*])=O
- CO2 (MNXM13; chebi:16526), CO2, charge 0, SMILES O=C=O
- (Z)-3-oxooctadec-13-enoyl-ACP (MNXM174244; seedM:cpd29626)
- ACP (MNXM740696; seedM:cpd11493)
- (Z)-hexadec-11-enoyl-ACP (MNXM174258; seedM:cpd29627)
- O-(S-9Z-hexadecenoylpantetheine-4'-phosphoryl)-L-serine residue (MNXM5881; chebi:83989), C30H53N3O9PS*2, charge -1, SMILES [*]N[C@@H](COP(=O)([O-])OCC(C)(C)[C@@H](O)C(=O)NCCC(=O)NCCSC(=O)CCCCCCC/C=C\CCCCCC)C([*])=O
- Malonyl-acyl-carrierprotein- (MNXM731940; seedM:cpd11492)
EC numbers: 2.3.1.179 (beta-ketoacyl-[acyl-carrier-protein] synthase II)

The same reaction in each source database:
- ModelSEED rxn27506 (Beta-ketoacyl-acyl-carrier-protein synthase II; 2.3.1.179-RXN.d): Malonyl-acyl-carrierprotein- + Palmitoleoyl-ACPs + (Z)-hexadec-11-enoyl-ACP = CO2 + ACP + 3-oxo-cis-vaccenoyl-ACPs + (Z)-3-oxooctadec-13-enoyl-ACP
